fluorescein isothiocyanate dextran
Homo sapiens, Comparative Toxicogenomics Database, MeSH C015219

Interactions in context:
- Dronabinol inhibits the reaction [TNF protein results in increased uptake of fluorescein isothiocyanate dextran] (PMID 27641813)
- TNF protein results in increased uptake of fluorescein isothiocyanate dextran (PMID 27641813)

Effects on cell and tissue processes:
- [[emamectin benzoate results in decreased brush border assembly] which results in decreased cell-cell adhesion] which results in increased transport of fluorescein isothiocyanate dextran, in Caco-2 Cells, Microvilli (PMID 38901726)
- [emamectin benzoate results in decreased brush border assembly] which results in increased transport of fluorescein isothiocyanate dextran, in Caco-2 Cells, Microvilli (PMID 38901726)
- N'-(3,4-dihydroxybenzylidene)-3-hydroxy-2-naphthahydrazide inhibits the reaction [[N-Methyl-3,4-methylenedioxyamphetamine results in increased endocytosis] which results in increased uptake of fluorescein isothiocyanate dextran], in Neurons, Cell Line, Tumor (PMID 32186374)
- [N-Methyl-3,4-methylenedioxyamphetamine results in increased endocytosis] which results in increased uptake of fluorescein isothiocyanate dextran, in Neurons, Cell Line, Tumor (PMID 32186374)
- kaempferol inhibits the reaction [[lipopolysaccharide, Escherichia coli O111 B4 results in decreased endothelial cell-cell adhesion] which results in increased uptake of fluorescein isothiocyanate dextran], in Human Umbilical Vein Endothelial Cells (PMID 38823539)
- [lipopolysaccharide, Escherichia coli O111 B4 results in decreased endothelial cell-cell adhesion] which results in increased uptake of fluorescein isothiocyanate dextran, in Human Umbilical Vein Endothelial Cells (PMID 38823539)
- [Lipopolysaccharides results in decreased epithelial cell-cell adhesion] which results in increased transport of fluorescein isothiocyanate dextran, in Nasal Mucosa, Cells, Cultured (PMID 39529574)
- [Nitrogen Dioxide results in decreased epithelial cell-cell adhesion] which results in increased transport of fluorescein isothiocyanate dextran, in Nasal Mucosa, Cells, Cultured (PMID 39529574)
- [[Nitrogen Dioxide results in increased susceptibility to Oxygen deficiency] which results in decreased epithelial cell-cell adhesion] which results in increased transport of fluorescein isothiocyanate dextran, in Nasal Mucosa, Cells, Cultured (PMID 39529574)
- [[Oxygen deficiency results in increased susceptibility to Nitrogen Dioxide] which results in decreased epithelial cell-cell adhesion] which results in increased transport of fluorescein isothiocyanate dextran, in Nasal Mucosa, Cells, Cultured (PMID 39529574)
- N-(1,2,3,5,6,7-hexahydro-S-indacen-4-ylcarbamoyl)-4-(2-hydroxy-2-propanyl)-2-furansulfonamide inhibits the reaction [[Particulate Matter affects maintenance of blood-brain barrier] which results in increased transport of fluorescein isothiocyanate dextran], in Brain, Microvessels, Endothelial Cells, Cells, Cultured (PMID 33159583)
- NOTCH1 protein affects the reaction [[Particulate Matter affects maintenance of blood-brain barrier] which results in increased transport of fluorescein isothiocyanate dextran], in Brain, Microvessels, Endothelial Cells, Cells, Cultured (PMID 33159583)
- [Particulate Matter affects maintenance of blood-brain barrier] which results in increased transport of fluorescein isothiocyanate dextran, in Brain, Microvessels, Endothelial Cells, Cells, Cultured (PMID 33159583)
- Lithocholic Acid inhibits the reaction [[TNF protein results in decreased plasma membrane organization] which results in increased transport of fluorescein isothiocyanate dextran], in Caco-2 Cells (PMID 31472180)
- [TNF protein results in decreased plasma membrane organization] which results in increased transport of fluorescein isothiocyanate dextran, in Caco-2 Cells (PMID 31472180)
- [tetrachloroisophthalonitrile results in increased tight junction disassembly] which results in increased transport of fluorescein isothiocyanate dextran, in Caco-2 Cells (PMID 34549778)
- [2,4-Dinitrophenol results in increased transepithelial transport] which results in increased transport of fluorescein isothiocyanate dextran, in Colon, Epithelial Cells, Cell Line, Tumor (PMID 28450277)
- chebulic acid inhibits the reaction [[Particulate Matter results in increased transepithelial transport] which results in increased transport of fluorescein isothiocyanate dextran], in Alveolar Epithelial Cells, Cell Line, Tumor (PMID 28724416)
- [Particulate Matter results in increased transepithelial transport] which results in increased transport of fluorescein isothiocyanate dextran, in Nasal Mucosa, Epithelial Cells, Cells, Cultured (PMID 31743964)
- [Particulate Matter results in increased transepithelial transport] which results in increased transport of fluorescein isothiocyanate dextran, in Alveolar Epithelial Cells, Cell Line, Tumor (PMID 28724416)
- [trimellitic anhydride results in increased transepithelial transport] which results in increased import of fluorescein isothiocyanate dextran, in Turbinates, Epithelial Cells, Cells, Cultured (PMID 34627954)
